Fga
Organism: Mus musculus
Protein name: Fibrinogen alpha chain

Receptors in cell-cell communication lists:
Itga2b (Integrin alpha-IIb): listed by Cain 2020, CellTalkDB, ConnectomeDB2025, LIANA mouse consensus, NicheNet v1, OmniPath ligrecextra, Skelly 2018; predicted; PMID 11460491, 23551977, 15031111, 11011154
Itgb3 (Integrin beta-3): listed by Cain 2020, CellTalkDB, ConnectomeDB2025, LIANA mouse consensus, NicheNet v1, OmniPath ligrecextra, Skelly 2018; predicted; PMID 11460491, 23551977, 10747940, 11011154
Cdh5 (Cadherin-5): listed by Baccin 2020, Cain 2020, LIANA mouse consensus, NicheNet v1, OmniPath ligrecextra, Skelly 2018; predicted; secreted ligand; curators' verdict: not expressed; PMID 11900554
Itgb1 (Integrin beta-1): listed by Cain 2020, CellTalkDB, LIANA mouse consensus, NicheNet v1, OmniPath ligrecextra, Skelly 2018; predicted; stimulation; PMID 15031111, 11011154, 7716514
Itga5 (Integrin alpha-5): listed by Cain 2020, CellTalkDB, LIANA mouse consensus, OmniPath ligrecextra, Skelly 2018; PMID 31861892, 15031111, 11011154
Itgad (Integrin alpha-D): listed by Cain 2020, LIANA mouse consensus, NicheNet v1, OmniPath ligrecextra; predicted; PMID 32196115
Itgax (Integrin alpha-X): listed by Cain 2020, LIANA mouse consensus, NicheNet v1, OmniPath ligrecextra; stimulation; PMID 4062888, 11588042, 7679388
Itgb2 (Integrin beta-2): listed by Cain 2020, CellTalkDB, NicheNet v1, Skelly 2018; PMID 11588042, 10102564
Plaur (Urokinase plasminogen activator surface receptor): listed by Cain 2020, LIANA mouse consensus, OmniPath ligrecextra, Skelly 2018; PMID 32196115
Itgam (Integrin alpha-M): listed by Cain 2020, LIANA mouse consensus, Skelly 2018
Itgav (Integrin alpha-V): listed by Cain 2020, OmniPath ligrecextra, Skelly 2018; PMID 15031111
Tlr4 (Toll-like receptor 4): listed by CellTalkDB, LIANA mouse consensus, OmniPath ligrecextra; PMID 29038008, 32196115, 24661950
D3YYP8: listed by OmniPath ligrecextra; stimulation; PMID 4062888, 11588042
E9Q604: listed by OmniPath ligrecextra; PMID 16601240, 11588042
Klk6: listed by Ding 2016
Plat (Tissue-type plasminogen activator): listed by Ding 2016
Q3U1U4: listed by OmniPath ligrecextra; PMID 16601240, 11588042